dynein axonemal intermediate chain 3
KEGG ortholog K24722
Symbol: DNAI3, WDR63

Pathways
* Motor proteins (map04814)

Functional classification
* KEGG Orthology (KO) > Brite Hierarchies > Protein families: signaling and cellular processes > Cilium and associated proteins
* KEGG Orthology (KO) > Brite Hierarchies > Protein families: signaling and cellular processes > Cytoskeleton proteins
* Cilium and associated proteins > Motile cilia and associated proteins > Dynein arm
* Cytoskeleton proteins > Eukaryotic cytoskeleton proteins > Microtubules > Tubulin-binding proteins > Dyneins

Genes in model organisms
* Homo sapiens (human): DNAI3
* Mus musculus (house mouse): Dnai3
* Drosophila melanogaster (fruit fly): mmm
* Rattus norvegicus (rat): Dnai3
* Danio rerio (zebrafish): dnai3

References
* Zhao K et al. WDR63 inhibits Arp2/3-dependent actin polymerization and mediates the function of p53 in suppressing metastasis. EMBO Rep 21:e49269 (2020) PMID:32128961
